Pathway: L-phenylalanine biosynthesis
Organism: Corynebacterium glutamicum (strain ATCC 13032 / DSM 20300 / JCM 1318 / BCRC 11384 / CCUG 27702 / LMG 3730 / NBRC 12168 / NCIMB 10025 / NRRL B-2784 / 534)

Class: Amino-acid biosynthesis

Sub-pathway: phenylpyruvate from prephenate
Step 1 of 1: Prephenate dehydratase, gene pheA (Cgl2899), UniProt P10341, EC 4.2.1.51
  prephenate + H(+) = 3-phenylpyruvate + CO2 + H2O [RHEA:21648]
